Digestion and Absorption
Rostock disease maps (immune cells, liver, lysosome). Organism: Homo sapiens.

Interactions:
1. IL6 => IL6 [Lumen] (transport)
2. GLP1 [L-cell] => GLP1 (transport; catalysed by glucose [Lumen], fructose [Lumen], fatty acids [Lumen], IL6 [Lumen], CARTPT [Lumen], food intake [Lumen]; PMID 23817137, 26964835, 29314731, 34896575)
3. GLP1 inhibits appetite [hypothalamic nuclei] (PMID 21356521)
4. GLP1 => GLP1 [Lumen] (transport)
5. GLP1 [Lumen] inhibits gastric emptying [Lumen] (PMID 26964835)
6. CARTPT [L-cell] => CARTPT [Lumen] (transport; catalysed by fatty acids [Lumen])
7. hco3- [duct cell] => hco3- [Lumen] (transport; catalysed by SLC26A3 [duct cell], CCK [Lumen]; PMID 21644836, 6953409)
8. cl- [Lumen] => cl- [duct cell] (transport; catalysed by SLC26A3 [duct cell])
9. cl- [duct cell] => cl- [Lumen] (transport; catalysed by CFTR [duct cell])
10. PYY [L-cell] => PYY (transport; catalysed by fatty acids [Lumen], glucose [Lumen], VIP [Lumen]; PMID 21525756, 32731496, 16687037)
11. CCK [I-cell] => CCK [Lumen] + CCK (transport; catalysed by fatty acids [Lumen]; inhibited by SST, PYY; PMID 21525756)
12. PYY inhibits appetite [hypothalamic nuclei] (PMID 32731496)
13. CCK activates vagal stimulation (PMID 14518292)
14. pancreatic amylase (AMY2A:AMY2B) {Family} [acinar cell] => pancreatic amylase (AMY2A:AMY2B) {Family} [Lumen] (transport; catalysed by INS, CCK, AMY2A mRNA [nucleus_acinar], AMY2B mRNA [nucleus_acinar], acetylcholine; Exogenous insulin was shown to potentiate CCK- and acetylcholine-stimulated amylase secretion in rats (); PMID 24190915, 23989008, 24518494)
15. vagal stimulation activates mach receptor (CHRM1:CHRM3) {family} [acinar cell]
16. mach receptor (CHRM1:CHRM3) {family} [acinar cell] activates PRKC [acinar cell]
17. PRKC [acinar cell] activates release stimulation [Lumen]
18. zymogen granule (PNLIPRP2:Procarboxypeptidase A (CPA1:CPA2) {Family}:CEL:PLA2G1B:PNLIP:Trypsinogen (PRSS3:PRSS1:PRSS2) {Family}:Procarboxypeptidase B (CPB1:CPB2) {family}:chymotrypsinogen (CTRB1:CTRB2) {family}:CLPS:PNLIPRP1:Aminopeptidase:proelastase (CELA2B:CELA1:CELA2A:CELA3A:CELA3B) {Family}) {family} [acinar cell] => zymogen granule (chymotrypsinogen (CTRB2:CTRB1) {family}:Procarboxypeptidase B (CPB2:CPB1) {family}:PNLIPRP2:PNLIPRP1:Trypsinogen (PRSS1:PRSS2:PRSS3) {Family}:Procarboxypeptidase A (CPA2:CPA1) {Family}:CLPS:proelastase (CELA3A:CELA2A:CELA3B:CELA2B:CELA1) {Family}:PNLIP:CEL:PLA2G1B:Aminopeptidase) {family} [Lumen] (transport; inhibited by release inhibition [Lumen]; catalysed by release stimulation [Lumen]; () tags:probabilistic; PMID 21644836, 6953409, 24190915, 23989008, 24518494)
19. oligosaccharides => maltose [Lumen] (catalysed by delayed food intake [Lumen] and pancreatic amylase (AMY2A:AMY2B) {Family} [Lumen], food intake [Lumen] and salvia amylase (AMY1C:AMY1A:AMY1B) {Family} [Lumen])
20. maltose [Lumen] => glucose [Lumen] (catalysed by MGAM [Lumen]; PMID 20522896)
21. glucose [Lumen] => glucose [enterocyte] (transport; catalysed by SLC5A1 [Lumen]; PMID 20522896)
22. glucose [enterocyte] inhibits GHRL [enterocyte] (PMID 29632576)
23. glucose [enterocyte] => glucose (transport; catalysed by SLC2A2 [enterocyte]; PMID 20522896)
24. GHRL [enterocyte] => GHRL (transport; inhibited by food intake [Lumen]; PMID 29366626)
25. GHRL activates NPY (PMID 32731496)
26. GHRL activates AGRP (PMID 32731496)
27. GHRL activates release inhibition [Lumen]
28. AGRP activates appetite [hypothalamic nuclei] (PMID 32731496)
29. CCK [Lumen] inhibits gastric emptying [Lumen] (PMID 24190915)
30. exercise [Lumen] activates IL6 [Lumen] (PMID 23817137)
31. anorexigenic hormones (PPY:PP:LEP:OXM:CCK:GLP1) {Family} may inhibit appetite [hypothalamic nuclei] (PMID 32731496)
32. LEP inhibits NPY (PMID 32731496)
33. LEP inhibits AGRP (PMID 32731496)
34. LEP inhibits GHRL (PMID 32731496)
35. h2o => h2o [Lumen] (transport)
36. na+ => na+ [Lumen] (transport)
37. cl- [acinar cell] => cl- [Lumen] (transport; catalysed by CLCA [acinar cell])
38. ca2+ [acinar cell] activates CLCA [acinar cell]
39. AMY2A gene [nucleus_acinar] => AMY2A mRNA [nucleus_acinar] (transcription; catalysed by INS)
40. AMY2B gene [nucleus_acinar] => AMY2B mRNA [nucleus_acinar] (transcription; catalysed by INS)
41. INS inhibits appetite [hypothalamic nuclei]
42. INS activates acinar growth [acinar cell]
43. INS activates release stimulation [Lumen]
44. glomerula filtration [kidney] inhibits lactulose (PMID 25305289)
45. galactose [enterocyte] => galactose (catalysed by SLC2A2 [enterocyte]; PMID 20522896)
46. fructose [enterocyte] => fructose (transport; catalysed by SLC2A2 [enterocyte]; PMID 20522896)
47. fructose => glucose (PMID 8231836)
48. Lactose => glucose [Lumen] + galactose [Lumen] (catalysed by LCT [Lumen]; PMID 20522896)
49. galactose [Lumen] => galactose [enterocyte] (transport; catalysed by SLC5A1 [Lumen]; PMID 20522896)
50. Lactulose => lactulose [enterocyte] (inhibited by endothelial integrity [enterocyte]; PMID 25305289)
51. lactulose [enterocyte] => lactulose (PMID 25305289)
52. Sucrose => glucose [Lumen] + fructose [Lumen] (catalysed by SI [Lumen]; PMID 20522896)
53. fructose [Lumen] => fructose [enterocyte] (transport; catalysed by SLC2A5 [Lumen]; PMID 20522896)
54. Proteins [Lumen] => polypeptides [Lumen] (catalysed by pepsin (PGA4:PGA5:PGA3) {Family} [Lumen]; PMID 20522896)
55. polypeptides [Lumen] => oligopeptides [Lumen] (catalysed by chymotrypsin (CTRB2 {active}:CTRB1 {active}) {family} [Lumen] and trypsin (PRSS2 {active}:PRSS3 {active}:PRSS1 {active}) {Family} [Lumen] and elastase (CELA2B {active}:CELA3A {active}:CELA3B {active}:CELA2A {active}:CELA1 {active}) {Family} [Lumen]; PMID 20522896)
56. oligopeptides [Lumen] => nh4+ [Lumen] (catalysed by bacteria; PMID 22871998)
57. oligopeptides [Lumen] => CPA Products (leucine:valine:alanine:isoleucine) {Family} (catalysed by carboxypeptidase a (CPA1 {active}:CPA2 {active}) {Family} [Lumen]; PMID 20522896)
58. oligopeptides [Lumen] => amino acids (tryptophan:threonine:hydroxy proline:glutamate:glutamine:aspartate:CPA Products (leucine:valine:alanine:isoleucine) {Family}:methionine:serine:tyrosine:histidine:3-methylhistidine:proline:2-Aminohexanedioic acid:cysteine:2-aminobutanoic acid:phenylalanine:asparagine:1-methylhistidine:CPB Products (arginine:lysine) {Family}:glycin) {Family} [Lumen] (catalysed by Aminopeptidase {active} [Lumen]; PMID 20522896)
59. oligopeptides [Lumen] => CPB Products (arginine:lysine) {Family} (catalysed by CPB1 {active} [Lumen]; PMID 20522896)
60. nh4+ [Lumen] => nh4+
61. amino acids (tryptophan:threonine:hydroxy proline:glutamate:glutamine:aspartate:CPA Products (leucine:valine:alanine:isoleucine) {Family}:methionine:serine:tyrosine:histidine:3-methylhistidine:proline:2-Aminohexanedioic acid:cysteine:2-aminobutanoic acid:phenylalanine:asparagine:1-methylhistidine:CPB Products (arginine:lysine) {Family}:glycin) {Family} [Lumen] => amino acids (ornithine:proline:histidine:cysteine:glutamine:1-methylhistidine:citrulline:serine:threonine:2-Aminohexanedioic acid:CPB Products (lysine:arginine) {Family}:asparagine:hydroxy proline:CPA Products (leucine:isoleucine:alanine:valine) {Family}:2-aminobutanoic acid:tyrosine:tryptophan:methionine:aspartate:glutamate:3-methylhistidine:phenylalanine:glycin) {Family} [enterocyte] (transport; PMID 20522896)
62. amino acids (ornithine:proline:histidine:cysteine:glutamine:1-methylhistidine:citrulline:serine:threonine:2-Aminohexanedioic acid:CPB Products (lysine:arginine) {Family}:asparagine:hydroxy proline:CPA Products (leucine:isoleucine:alanine:valine) {Family}:2-aminobutanoic acid:tyrosine:tryptophan:methionine:aspartate:glutamate:3-methylhistidine:phenylalanine:glycin) {Family} [enterocyte] inhibits GHRL [enterocyte] (PMID 31892505)
63. amino acids (ornithine:proline:histidine:cysteine:glutamine:1-methylhistidine:citrulline:serine:threonine:2-Aminohexanedioic acid:CPB Products (lysine:arginine) {Family}:asparagine:hydroxy proline:CPA Products (leucine:isoleucine:alanine:valine) {Family}:2-aminobutanoic acid:tyrosine:tryptophan:methionine:aspartate:glutamate:3-methylhistidine:phenylalanine:glycin) {Family} [enterocyte] => amino acids (serine:tyrosine:proline:threonine:2-Aminohexanedioic acid:tryptophan:CPA Products (alanine:leucine:valine:isoleucine) {Family}:asparagine:phenylalanine:3-methylhistidine:1-methylhistidine:aspartate:glutamate:ornithine:cysteine:methionine:histidine:hydroxy proline:2-aminobutanoic acid:citrulline:CPB Products (arginine:lysine) {Family}:glutamine:glycin) {Family} (transport; PMID 20522896)
64. amino acids (ornithine:proline:histidine:cysteine:glutamine:1-methylhistidine:citrulline:serine:threonine:2-Aminohexanedioic acid:CPB Products (lysine:arginine) {Family}:asparagine:hydroxy proline:CPA Products (leucine:isoleucine:alanine:valine) {Family}:2-aminobutanoic acid:tyrosine:tryptophan:methionine:aspartate:glutamate:3-methylhistidine:phenylalanine:glycin) {Family} [enterocyte] => amino acids (transport)
65. Trypsinogen (PRSS1:PRSS2:PRSS3) {Family} => trypsin (PRSS2 {active}:PRSS3 {active}:PRSS1 {active}) {Family} [Lumen] (catalysed by TMPRSS15 [Lumen], trypsin (PRSS2 {active}:PRSS3 {active}:PRSS1 {active}) {Family} [Lumen]; PMID 21644836, 17205399)
66. chymotrypsinogen (CTRB2:CTRB1) {family} => chymotrypsin (CTRB2 {active}:CTRB1 {active}) {family} [Lumen] (catalysed by trypsin (PRSS2 {active}:PRSS3 {active}:PRSS1 {active}) {Family} [Lumen])
67. proelastase (CELA3A:CELA2A:CELA3B:CELA2B:CELA1) {Family} => elastase (CELA2B {active}:CELA3A {active}:CELA3B {active}:CELA2A {active}:CELA1 {active}) {Family} [Lumen] (catalysed by trypsin (PRSS2 {active}:PRSS3 {active}:PRSS1 {active}) {Family} [Lumen])
68. Procarboxypeptidase A (CPA2:CPA1) {Family} => carboxypeptidase a (CPA1 {active}:CPA2 {active}) {Family} [Lumen] (catalysed by trypsin (PRSS2 {active}:PRSS3 {active}:PRSS1 {active}) {Family} [Lumen])
69. Procarboxypeptidase B (CPB2:CPB1) {family} => carboxypeptidase b (CPB2 {active}:CPB1 {active}) {family} [Lumen] (catalysed by trypsin (PRSS2 {active}:PRSS3 {active}:PRSS1 {active}) {Family} [Lumen])
70. CLPS => CLPS {active} [Lumen] (catalysed by trypsin (PRSS2 {active}:PRSS3 {active}:PRSS1 {active}) {Family} [Lumen])
71. PLA2G1B => PLA2G1B {active} [Lumen] (catalysed by trypsin (PRSS2 {active}:PRSS3 {active}:PRSS1 {active}) {Family} [Lumen])
72. tag [Lumen] => fats (EPA:DHA:arachidonic acid:fatty acids:Cholesterol) {Family} [Lumen] + glycerol [Lumen] (catalysed by PNLIP {active} [Lumen], CLPS {active} [Lumen]; possibly catalysed by PNLIPRP2 {active} [Lumen]; PMID 20522896, 23770034)
73. PNLIP => PNLIP {active} [Lumen] (catalysed by CLPS {active} [Lumen])
74. glycerol [Lumen] => glycerol [enterocyte] (transport; PMID 20522896)
75. fatty acids + glycerol [enterocyte] => TAG
76. glycerol [enterocyte] => glycerol (transport)
77. fats (EPA:DHA:arachidonic acid:fatty acids:Cholesterol) {Family} [Lumen] => fats (arachidonic acid:DHA:EPA:fatty acids:Cholesterol:TAG) {Family} [enterocyte] (transport; catalysed by bile salt [Lumen]; PMID 20522896)
78. fats (arachidonic acid:DHA:EPA:fatty acids:Cholesterol:TAG) {Family} [enterocyte] + APOB [enterocyte] => chylomicron (fats (EPA:DHA:arachidonic acid:fatty acids:Cholesterol:TAG) {family}:APOB) (catalysed by MTTP [enterocyte])
79. phosphatidylcholine [Lumen] => choline [Lumen] (catalysed by PLA2G1B {active} [Lumen]; possibly catalysed by PNLIPRP2 {active} [Lumen]; PMID 30576217)
80. choline [Lumen] => choline (transport; PMID 30576217)
81. zymogen granule (Trypsinogen (PRSS1 gene:PRSS2 gene:PRSS3 gene) {family}:chymotrypsinogen (CTRB1 gene:CTRB2 gene) {family}:proelastase (CELA1 gene:CELA2A gene:CELA2B gene:CELA3A gene:CELA3B gene) {family}:Procarboxypeptidase A (CPA1 gene:CPA2 gene) {family}:Procarboxypeptidase B (CPB1 gene:CPB2 gene) {family}:Aminopeptidase gene:PNLIP gene:PNLIPRP1 gene:PNLIPRP2 gene:CEL gene:PLA2G1B gene:CLPS gene) {family} [nucleus_acinar] => zymogen granule (PNLIP mRNA:PNLIPRP1 mRNA:PNLIPRP2 mRNA:Aminopeptidase mRNA:CEL mRNA:PLA2G1B mRNA:CLPS mRNA:proelastase (CELA1 mRNA:CELA2A mRNA:CELA2B mRNA:CELA3A mRNA:CELA3B mRNA) {family}:Trypsinogen (PRSS1 mRNA:PRSS2 mRNA:PRSS3 mRNA) {family}:Procarboxypeptidase A (CPA1 mRNA:CPA2 mRNA) {family}:Procarboxypeptidase B (CPB1 mRNA:CBPB2 mRNA) {family}:chymotrypsinogen (CTRB1 mRNA:CTRB2 mRNA) {family}) {family} [nucleus_acinar] (transcription)
82. zymogen granule (PNLIP mRNA:PNLIPRP1 mRNA:PNLIPRP2 mRNA:Aminopeptidase mRNA:CEL mRNA:PLA2G1B mRNA:CLPS mRNA:proelastase (CELA1 mRNA:CELA2A mRNA:CELA2B mRNA:CELA3A mRNA:CELA3B mRNA) {family}:Trypsinogen (PRSS1 mRNA:PRSS2 mRNA:PRSS3 mRNA) {family}:Procarboxypeptidase A (CPA1 mRNA:CPA2 mRNA) {family}:Procarboxypeptidase B (CPB1 mRNA:CBPB2 mRNA) {family}:chymotrypsinogen (CTRB1 mRNA:CTRB2 mRNA) {family}) {family} [nucleus_acinar] => zymogen granule (PNLIPRP2:Procarboxypeptidase A (CPA1:CPA2) {Family}:CEL:PLA2G1B:PNLIP:Trypsinogen (PRSS3:PRSS1:PRSS2) {Family}:Procarboxypeptidase B (CPB1:CPB2) {family}:chymotrypsinogen (CTRB1:CTRB2) {family}:CLPS:PNLIPRP1:Aminopeptidase:proelastase (CELA2B:CELA1:CELA2A:CELA3A:CELA3B) {Family}) {family} [acinar cell] (translation)
83. Aminopeptidase => Aminopeptidase {active} [Lumen]
84. glutamine => nh4+ [enterocyte] + glutamate (dissociation; catalysed by GLS2 [enterocyte]; PMID 22871998, 26626635)
85. glutamate activates ornithine (PMID 23022123)
86. ornithine activates citrulline (PMID 23022123)
87. citrulline => citrulline
88. citrulline activates arginine (PMID 32140997)
89. citrulline activates ornithine (PMID 30604177)
90. nh4+ [enterocyte] => nh4+
91. lactulose [enterocyte] inhibits glutamine (PMID 22871998)
92. PNLIPRP2 => PNLIPRP2 {active} [Lumen]
93. amino acids (arginine:ornithine) {family} activates GH (PMID 18090659)
94. fats (EPA:DHA:arachidonic acid:fatty acids:Cholesterol:TAG) {family} inhibits GH (PMID 29546874)
95. GCG activates release inhibition [Lumen]
96. intestinal dysfunction [enterocyte] inhibits bile salt [Lumen] (PMID 31892505)
97. intestinal dysfunction [enterocyte] inhibits ALB (PMID 29889230)
98. elektrolytes (Zn2+:Mg2+:Ca2+:Fe2+:Cd2+:Mn2+:Cu2+:I-:Se2+) {Family} [Lumen] => elektrolytes (Zn2+:Mg2+:Fe2+:Cd2+:Ca2+:Mn2+:Cu2+:I-:Se2+) {Family} (transport; inhibited by intestinal dysfunction [enterocyte]; PMID 31892505)
99. water soluble vitamins (Vitamin B2:Vitamin B5:Vitamin B3:Vitamin B6:Vitamin B7) {Family} [Lumen] => water soluble vitamins (Vitamin B6:Vitamin B3:Vitamin B7:Vitamin B2:Vitamin B5) {Family} (transport; inhibited by intestinal dysfunction [enterocyte]; PMID 31892505)
100. intestinal dysfunction [enterocyte] inhibits SLC2A5 [Lumen] (PMID 20522896)
101. intestinal dysfunction [enterocyte] inhibits TMPRSS15 [Lumen] (PMID 20522896)
102. intestinal dysfunction [enterocyte] inhibits arginine (PMID 23022123)
103. intestinal dysfunction [enterocyte] inhibits SLC5A1 [Lumen] (PMID 20522896)
104. intestinal dysfunction [enterocyte] inhibits citrulline (PMID 23022123)
105. fat soluble vitamins (Vitamin A:Vitamin E:Vitamin K:Vitamin D) {Family} [Lumen] => fat soluble vitamins (Vitamin A:Vitamin E:Vitamin K:Vitamin D) {Family} [enterocyte] (transport; catalysed by bile salt [Lumen]; PMID 20522896)
106. fat soluble vitamins (Vitamin A:Vitamin E:Vitamin K:Vitamin D) {Family} [enterocyte] => fat soluble vitamins (Vitamin A:Vitamin E:Vitamin K:Vitamin D) {Family} (transport)
107. arginine activates ornithine (enterocytes possess the enzyme arginase, which transforms arginine into ornithine 23022123; PMID 11898853, 23022123)
108. ADM activates release inhibition [Lumen]
109. Vitamin D activates Ca2+ (Vitamin D deficiency in patients with intestinal malabsorption syndromes – think in and outside the gut; PMID 26316334)
110. Vitamin D activates VDR [enterocyte] (Vitamin D deficiency in patients with intestinal malabsorption syndromes – think in and outside the gut; PMID 26316334)
111. VDR [enterocyte] activates NOD2 [enterocyte] (PMID 26316334)
112. NOD2 [enterocyte] inhibits sibo [Lumen] (Vitamin D deficiency in patients with intestinal malabsorption syndromes – think in and outside the gut; PMID 26316334)
113. sibo [Lumen] inhibits endothelial integrity [enterocyte] (PMID 32731496)
114. endothelial integrity [enterocyte] inhibits pamps [enterocyte] (PMID 28462693)
115. pamps [enterocyte] => pamps (transport)
116. pamps => TGFB1 (PMID 29234200, 26556989)
117. pamps => pamp induced pims (INFG:IL1B:TNF:IL6) {Family} (PMID 29234200, 26556989)
118. pamp induced pims (INFG:IL1B:TNF:IL6) {Family} inhibits appetite [hypothalamic nuclei] (PMID 31289936)
119. vitamin b1 [Lumen] => vitamin b1 [enterocyte] (transport; catalysed by SLC19A3 [enterocyte])
120. vitamin b1 [enterocyte] => vitamin b1 (transport; catalysed by SLC19A2 [enterocyte])
121. folic acid [Lumen] => folic acid (transport; catalysed by SLC46A1 [enterocyte], FOLR1 [enterocyte])
122. protein-bound biotin (protein:Vitamin B7) [Lumen] => protein [Lumen] + vitamin b7 [Lumen] (dissociation; catalysed by BTD [Lumen])
123. vitamin b12 [Lumen] => vitamin b12 (transport; catalysed by CBLIF [Lumen])
124. vitamin c [Lumen] => vitamin c [enterocyte] (transport; catalysed by SLC23A1 [enterocyte])
125. vitamin c [enterocyte] => vitamin c (transport; catalysed by SLC23A2 [enterocyte])
126. Fe2+ => TF
127. portal hypertension inhibits endothelial integrity [enterocyte] (PMID 29234200)
128. probiotics inhibits sibo [Lumen] (PMID 32722100)
129. bacteria => pamps [enterocyte] (PMID 28462693)
130. food intake [Lumen] => scfa [Lumen] (catalysed by bacteria and high fiber diet [Lumen]; PMID 30016852)
131. food intake [Lumen] activates carbohydrates (Lactose:Lactulose:Mannitol:Sucrose:oligosaccharides:Glucose) {Family} [Lumen] (PMID 31892505)
132. food intake [Lumen] activates intestinal passage [Lumen] (PMID 31892505)
133. food intake [Lumen] activates cephalic stimulus
134. intestinal passage [Lumen] activates delayed food intake [Lumen]
135. delayed food intake [Lumen] activates elektrolytes (Zn2+:Mg2+:Ca2+:Fe2+:Cd2+:Mn2+:Cu2+:I-:Se2+) {Family} [Lumen] (PMID 31892505)
136. delayed food intake [Lumen] activates tag [Lumen] (PMID 31892505)
137. delayed food intake [Lumen] activates water soluble vitamins (Vitamin B5:Vitamin B2:Vitamin B3:Vitamin B6:Vitamin B12:Vitamin C:Folic Acid:Vitamin B1) {Family} [Lumen] (PMID 31892505)
138. delayed food intake [Lumen] activates fat soluble vitamins (Vitamin A:Vitamin E:Vitamin K:Vitamin D) {Family} [Lumen] (PMID 31892505)
139. delayed food intake [Lumen] activates phosphatidylcholine [Lumen]
140. delayed food intake [Lumen] activates SCT [Lumen] (PMID 21644836)
141. delayed food intake [Lumen] activates VIP [Lumen]
142. delayed food intake [Lumen] activates Proteins [Lumen]
143. delayed food intake [Lumen] activates carbohydrates (Lactose:Lactulose:Mannitol:Sucrose:oligosaccharides:Glucose) {Family} [Lumen]
144. delayed food intake [Lumen] activates protein-bound biotin (protein:Vitamin B7) [Lumen]
145. SCT [Lumen] activates SCTR [duct cell] (PMID 21525756)
146. SCT [Lumen] => SCT (transport)
147. SCTR [duct cell] activates camp [duct cell] (PMID 21525756)
148. camp [duct cell] activates CFTR [duct cell] (PMID 21525756)
149. SCT activates vagal stimulation
150. VIP [Lumen] activates VIPR [duct cell] (PMID 14566070)
151. VIP [Lumen] activates VIP
152. VIPR [duct cell] activates camp [duct cell] (PMID 14566070)
153. VIP activates vagal stimulation
154. cephalic stimulus activates vagal stimulation
155. alcohol consumption [Lumen] activates ethanol (PMID 17210919)
156. CARTPT [K-cell] => CARTPT [Lumen] (transport; catalysed by fatty acids [Lumen])
157. GIP [K-cell] => GIP [Lumen] + GIP (transport; catalysed by fatty acids [Lumen]; PMID 7852887)
158. PPY inhibits gastric emptying [Lumen] (PMID 11825646)
159. PPY inhibits CCK
160. PPY inhibits SCT
161. IAPP inhibits gastric emptying [Lumen]
162. SST inhibits CCK (PMID 21644836)
163. SST inhibits SCT (PMID 21644836)
164. SST inhibits gastric emptying [Lumen]

Genes: PRSS3, PRSS1, PRSS2, AMY2A, AMY2B, CTRB1, CPA1, CPA2, IL1B, TNF, IL6, CPB2, CPB1, CELA3A, CELA2A, CELA3B, CELA2B, CELA1, PNLIPRP2, PNLIPRP1, CLPS, PNLIP, CEL, PLA2G1B, PGA4, PGA5, PGA3, PPY, LEP, CCK, CTRB2, CHRM1, CHRM3, AMY1C, AMY1A, AMY1B, APOB, VIP, GHRL, GIP, CFTR, TGFB1, INS, AGRP, SLC5A1, SLC26A3, MGAM, GCG, SLC2A2, ADM, PYY, NOD2, SI, LCT, TMPRSS15, VDR, SLC2A5, SCTR, ALB, GLS2, NPY, CARTPT, VIPR1, TF, IAPP, SCT, SST, SLC19A2, SLC19A3, SLC46A1, SLC23A1, SLC23A2, BTD, CBLIF, FOLR1, MTTP

Small molecules and drugs: arachidonic acid, tryptophan, threonine, hydroxy proline, glutamate, glutamine, aspartate, methionine, serine, tyrosine, histidine, 3-methylhistidine, proline, 2-Aminohexanedioic acid, cysteine, 2-aminobutanoic acid, phenylalanine, asparagine, 1-methylhistidine, Zn2+, Mg2+, ornithine, citrulline, arginine, lysine, Lactose, Lactulose, Mannitol, Sucrose, leucine, valine, alanine, isoleucine, Ca2+, Vitamin B2, Vitamin B5, Vitamin B3, Vitamin B6, Vitamin B7, DHA, EPA, Fe2+, Cd2+, Mn2+, Cu2+, I-, Se2+, fatty acids, oligosaccharides, Glucose, Vitamin B12, Vitamin C, Folic Acid, Vitamin B1, glycin, Cholesterol, Vitamin A, Vitamin E, Vitamin K, Vitamin D, TAG, h2o, fructose, ethanol, pamps, bile salt, cl-, camp, na+, glycerol, galactose, nh4+, ca2+, glucose, scfa, hco3-, lactulose, tag, phosphatidylcholine, choline, amino acids, acetylcholine, vitamin b1, vitamin c, folic acid, vitamin b7, vitamin b12, maltose

Outcomes and processes: probiotics, bacteria, cephalic stimulus, exercise, food intake, glomerula filtration, intestinal dysfunction, sibo, endothelial integrity, portal hypertension, high fiber diet, alcohol consumption, gastric emptying, release stimulation, acinar growth, release inhibition, delayed food intake, appetite, vagal stimulation